Mrpl15 (MGI:MGI:1351639)
GO-CAM causal activity model. Organism: Mus musculus.

Annotated activities:
- Mrpl15 acts causally upstream of or within cellular response to leukemia inhibitory factor [expression pattern: PMID 20439489]
- Mrpl15 acts causally upstream of or within translation [sequence alignment: PMID 10593885]
- Mrpl15 acts causally upstream of or within mitochondrion organization [author statement supported by traceable reference: PMID 10593885]
- Mrpl15 has structural constituent of ribosome [sequence alignment: PMID 10593885]
Other statements:
- Mrpl15 (located in mitochondrion (part of brain)) [high throughput direct assay: PMID 14651853]
- Mrpl15 (located in mitochondrion (part of heart)) [high throughput direct assay: PMID 14651853]
- Mrpl15 (located in mitochondrion (part of liver)) [high throughput direct assay: PMID 14651853]
- Mrpl15 (located in mitochondrion (part of metanephros)) [high throughput direct assay: PMID 14651853]
- Mrpl15 (located in mitochondrion) [high throughput direct assay: PMID 18614015]
- Mrpl15 (part of mitochondrial large ribosomal subunit) [sequence alignment: PMID 10593885]